Organism: Pseudomonas aeruginosa PAO1
Location: Cytoplasmic Membrane
General function: secretion, SRP-dependent cotranslational protein targeting to membrane
Specific function: GTP binding, 7S RNA binding, GTPase activity

Protein: signal recognition particle protein Ffh (ffh, PA3746)